Sialyl-3-paragloboside + UDP-N-acetyl-D-galactosamine <=> IV4GalNAcb-SPG ganglioside + UDP
KEGG reaction R13169

Equation
Sialyl-3-paragloboside + UDP-N-acetyl-D-galactosamine <=> IV4GalNAcb-SPG ganglioside + UDP

Pathways
Glycosphingolipid biosynthesis - lacto and neolacto series (map00601)
Metabolic pathways (map01100)

Enzymes
N-acetylneuraminylgalactosylglucosyl-glucoside beta-1,4-N-acetylgalactosaminyltransferase (EC 2.4.1.165)
(EC 2.4.1.-)

Orthologs
beta-1,4-N-acetylgalactosaminyltransferase 2 (B4GALNT2, K09655): human B4GALNT2

Comment
UDP-GalNAc beta1,4-N-acetylgalactosaminyltransferase

References
Duca M et al. The story of the Sd(a) antigen and of its cognate enzyme B4GALNT2: What is new? Glycoconj J 40:123-133 (2023) PMID:36287346
Montiel MD et al. Molecular cloning, gene organization and expression of the human UDP-GalNAc:Neu5Acalpha2-3Galbeta-R beta1,4-N-acetylgalactosaminyltransferase responsible for the biosynthesis of the blood group Sda/Cad antigen: evidence for an unusual extended cytoplasmic domain. Biochem J 373:369-79 (2003) PMID:12678917
